EC 4.1.1.110: bisphosphomevalonate decarboxylase

Reaction catalysed:
- (R)-3,5-bisphosphomevalonate + H(+) = isopentenyl phosphate + CO2 + phosphate
Other names: mevalonate 3,5-bisphosphate decarboxylase
Comments:
- The enzyme participates in an alternative mevalonate pathway that takes place in extreme acidophiles of the Thermoplasmatales order. cf. EC 4.1.1.99.
Class: Lyases (EC 4.-.-.-) > Carbon-carbon lyases (EC 4.1.-.-) > Carboxy-lyases (EC 4.1.1.-)
Rhea reactions: (R)-3,5-bisphosphomevalonate + H(+) = isopentenyl phosphate + CO2 + phosphate (RHEA:56500)
Pathways recorded on its proteins:
- Isoprenoid biosynthesis; isopentenyl diphosphate biosynthesis via mevalonate pathway (3)

Swiss-Prot proteins (3 in 3 organisms):
- Picrophilus torridus (strain ATCC 700027 / DSM 9790 / JCM 10055 / NBRC 100828 / KAW 2/3): PTO0478 (Q6L1T9)
- Thermoplasma acidophilum (strain ATCC 25905 / DSM 1728 / JCM 9062 / NBRC 15155 / AMRC-C165): Ta0893 (Q9HJS1)
- Thermoplasma volcanium (strain ATCC 51530 / DSM 4299 / JCM 9571 / NBRC 15438 / GSS1): TV0427 (Q97BM8)
